Automatic matches of the figure's words to Homo sapiens gene names (unchecked): DUOX2, NOX1, RAC1, NOXA1, DUOXA2, NDP, NAPA

Caption: Regulation of NOX by H. pylori. NOX1 is induced in gastric epithelial cells through a PI3K/RAC1 signaling pathway; in these cells, the production of O2•− stimulate the expression of APEX that blocks RAC1. In myeloid cells, the expression of NOX2 requires a NapA/PI3K signals. DUOX2 has been shown to be induced in the gastric tissue of infected animals, but the subcellular localization of this enzyme remains unknown. PHD, peroxidase homology domain.
Paper: Polyamine- and NADPH-dependent generation of ROS during Helicobacter pylori infection: A blessing in disguise. Alain P. Gobert, et al. Free Radic Biol Med. ;105:16-27. PMC5366100, F2
Pathway figure: Regulation of NOX by H
